microRNA: hsa-miR-1288-5p
Species: Homo sapiens
Database: miRTarBase
Content: experimentally tested microRNA to target interactions; genes are those of the organism named

Weak evidence from HITS-CLIP, PMID 19536157 (1):
C1QTNF3

Weak evidence from HITS-CLIP, PMID 23313552 (17):
TFDP2, FYTTD1, LDHA, UQCR11, ALG14, DYRK2, GP5, HAUS5, CAMKK2, MTFMT, COX18, AGXT2, KIAA1328, TMPRSS12, ATXN3, NUDT16, NEK4

Weak evidence from HITS-CLIP, PMID 23824327 (14):
- KRTAP5-9 (keratin associated protein 5-9)
- MBD3 (methyl-CpG binding domain protein 3)
- UQCRQ (ubiquinol-cytochrome c reductase complex III subunit VII)
- HECTD3 (HECT domain E3 ubiquitin protein ligase 3)
- TASOR (transcription activation suppressor)
- CACNG6 (calcium voltage-gated channel auxiliary subunit gamma 6)
- HSD17B12 (hydroxysteroid 17-beta dehydrogenase 12)
- TTC39B (tetratricopeptide repeat domain 39B)
- TOR1B (torsin family 1 member B)
- SLC10A6 (solute carrier family 10 member 6)
- PLSCR1 (phospholipid scramblase 1)
- RPH3AL (rabphilin 3A like (without C2 domains))
- LRIG2 (leucine rich repeats and immunoglobulin like domains 2)
- CLIC6 (CLIC family member 6)

Weak evidence from HITS-CLIP, PMID 28735896 (1):
LIF

Weak evidence from PAR-CLIP, PMID 20371350 (5):
- MTRNR2L1 (MT-RNR2 like 1 (pseudogene))
- MTRNR2L11 (MT-RNR2 like 11 (pseudogene))
- RIMBP3C (RIMS binding protein 3C)
- UFM1 (ubiquitin fold modifier 1)
- UNC119B (unc-119 lipid binding chaperone B)

Weak evidence from PAR-CLIP, PMID 21572407 (2):
ZNF460, SRSF9

Weak evidence from PAR-CLIP, PMID 22012620 (5):
DCDC2, RNF152, PLA2G4D, UBE2D4, ANTXR2

Weak evidence from PAR-CLIP, PMID 22291592 (1):
- GUCY1A2 (guanylate cyclase 1 soluble subunit alpha 2)

Weak evidence from PAR-CLIP, PMID 23446348 (2):
DEK, ZCCHC8

Weak evidence from PAR-CLIP, PMID 23592263 (6):
NUFIP2, CDKN1B, RGS9BP, SUGT1, STAT3, SPATA13

Weak evidence from PAR-CLIP, PMID 24398324 (1):
- PLCG2 (phospholipase C gamma 2)

Weak evidence from PAR-CLIP, PMID 26701625 (5):
- SCAMP4 (secretory carrier membrane protein 4)
- DIRAS1 (DIRAS family GTPase 1)
- MYO18A (myosin XVIIIA)
- COLCA1 (colorectal cancer associated 1)
- DYRK3 (dual specificity tyrosine phosphorylation regulated kinase 3)

Weak evidence from PAR-CLIP, PMID 27292025 (28):
- ATP5F1A (ATP synthase F1 subunit alpha)
- CD180 (CD180 molecule)
- CERS2 (ceramide synthase 2)
- COLGALT1 (collagen beta(1-O)galactosyltransferase 1)
- CRPPA (CDP-L-ribitol pyrophosphorylase A)
- FAM151B (family with sequence similarity 151 member B)
- FUT1 (fucosyltransferase 1 (H blood group))
- GINM1 (glycosylated integral membrane protein 1)
- GNAI3 (G protein subunit alpha i3)
- GXYLT2 (glucoside xylosyltransferase 2)
- IGDCC4 (immunoglobulin superfamily DCC subclass member 4)
- IMP4 (IMP U3 small nucleolar ribonucleoprotein 4)
- KIF18B (kinesin family member 18B)
- LRRC3C (leucine rich repeat containing 3C)
- PPFIBP1 (PPFIB scaffold protein 1)
- RTCA (RNA 3'-terminal phosphate cyclase)
- SERTAD1 (SERTA domain containing 1)
- TMED10 (transmembrane p24 trafficking protein 10)
- TMEM41B (transmembrane protein 41B)
- TMT1A (thiol methyltransferase 1A)
- TRAPPC2B (trafficking protein particle complex subunit 2B)
- TYRO3 (TYRO3 protein tyrosine kinase)
- YES1 (YES proto-oncogene 1, Src family tyrosine kinase)
- ZBTB8A (zinc finger and BTB domain containing 8A)
- ZNF490 (zinc finger protein 490)
- ZNF585A (zinc finger protein 585A)
- ZNF713 (zinc finger protein 713)
- ZNF790 (zinc finger protein 790)
